Organism: Homo sapiens

Regulation collected from pathway and interaction resources:
- AR (Androgen receptor) regulates transcription of [this gene product] [HTRIdb; PMID 20610535]

Intercellular roles and location: ecm, extracellular, intracellular, plasma membrane

Target: ANXA13
Identifier: P27216
Protein name: Annexin A13